MNXR153972: Transport of Methyl-Histidine by System N Transport

Reaction: Na(+) [side 1] + N(pros)-methyl-L-histidine [side 1] = Na(+) [side 2] + N(pros)-methyl-L-histidine [side 2]
Mass and charge balanced. Transport between compartments.
Compounds:
- Na(+) (MNXM27; chebi:29101), Na, charge 1, SMILES [Na+]
- N(pros)-methyl-L-histidine (MNXM739680; chebi:143076), C7H11N3O2, charge 0, SMILES CN1C=NC=C1C[C@H]([NH3+])C(=O)[O-]

The same reaction in each source database:
- BiGG 3MHISt1 (Transport of Methyl-Histidine by System N Transport): Sodium [extracellular] + 3-Methylhistidine [extracellular] = Sodium [cytosol] + 3-Methylhistidine [cytosol]
- VMH 3MHISt1: Sodium [cytosol] + 3-Methylhistidine [cytosol] => Sodium [extracellular] + 3-Methylhistidine [extracellular]
